A compound

[Properties]
Formula: C9H13N3O5
Exact mass: 243.0855
Mol weight: 243.22

[Reactions]
3-Cyano-L-alanine + L-Glutamate <=> this compound + H2O (R03970, EC 2.3.2.2)

[Pathways]
Cyanoamino acid metabolism (map00460)

This compound is gamma-Glutamyl-beta-cyanoalanine.
KEGG compound C05711

[Cross-references]
CAS: 16051-95-9
PubChem: 8018
ChEBI: 10565
J-GLOBAL: J640.876A
